Organism: Homo sapiens

Complexes listed under this subunit:
- HT_DM_Cluster195: [this subunit], SNX21, C19orf12 [Compleat; PMID 22036573]

Subunit: SNX20